Straboviridae baseplate puncturing device Gp5.4
KEGG ortholog K26789
Symbol: gp5.4

## Pathways
* Virion - Bacteriophages T4 and T7 (map03259)

## Functional classification
* KEGG Orthology (KO) > Brite Hierarchies > Viral protein families > Viral proteins
* Viral proteins > dsDNA viruses (phages) > Escherichia phage

## References
* Taylor NM et al. Structure of the T4 baseplate and its function in triggering sheath contraction. Nature 533:346-52 (2016) PMID:27193680
